Regulon: fruR regulon
Organism: Corynebacterium glutamicum ATCC 13032
Source: Abasy Atlas
Regulator gene: cg2118

Repressed targets (5):
- ptsI (cg2117), phosphoenolpyruvate:sugar phosphotransferase system ENZYMEI: strong evidence
- fruR (cg2118), sugar metabolism transcriptional regulator: strong evidence
- cg2120, sugar specific PTS system, fructose/mannitol-specific transport protein: strong evidence
- pfkB (cg2119), 1-phosphofructokinase: strong evidence
- ptsH (cg2121), hypothetical protein: strong evidence
